Automatic matches of the figure's words to Homo sapiens gene names (unchecked): NR4A3, TCF7L2, INS

Caption: Role of Nor-1 in incretin-induced insulin expression and secretion and hypothetical localization of the TCF7L2 and NR4A3 SNP effects. The well-known TCF7L2 SNP rs7903146 leads to impaired incretin response, inhibited PKA pathway, and reduced insulin secretion (dashed lines). Based on our molecular data, we propose a gain-of-function mechanism in NR4A3 SNP rs12686676 carriers independent of incretin action. Increased Nor-1 expression enhances insulin secretion in these subjects probably by induction of genes encoding for exocytosis proteins and maybe by increasing intracellular insulin content thereby bypassing the defect caused by the TCF7L2 SNP (solid lines).
Paper: Nor-1, a novel incretin-responsive regulator of insulin genes and insulin secretion. Anna-Maria Ordelheide, et al. Mol Metab. 2013 Aug;2(3):243-255. PMC3773820, F8
Pathway figure: Role of Nor-1 in incretin-induced insulin expression and secretion and hypothetical localization of the TCF7L2 and NR4A3 SNP effects
